Multi-layered network-based pathway activity inference using directed random walks: application to predicting clinical outcomes in urologic cancer
Multi-layered network-based pathway activity inference using directed random walks: application to predicting clinical outcomes in urologic cancer. So Yeon Kim, et al. Bioinformatics. 2021 Aug 15;37(16):2405-2413. PMC8388033, F4

Integrated pathway-based gene–gene network using the top-10 pathways prioritized by iDRW (ECM) for OS prediction in BLCA. We note that the node size represents the log-transformed P-value of significant genes, and the node color and shape represent the type of genomic profiles; gene expression profile (yellow ellipse), CNV profile (blue round rectangle), methylation profile (red diamond). (Color version of this figure is available at Bioinformatics online.)

Automatic matches of the figure's words to Homo sapiens gene names (unchecked): FAS, FADS1, ACADSB, ACADS, ACOX3, OXSM, CPT1B, ACSL4, CHMP4C, HLA-DQB1, PYGB, PYGL, HLA-DMA, ITGB7, TGFB1, CALM1, GNG12, MAPK3, GNG13, CREB3L4, GNG2, NTRK2, ALOX15, IDUA, ABCC9, ARSB, STAT6, GLUL, PYGM, ABCD3, ABCA4, HAL, STAT2, ABCC3, ABCG8, CDC16, CDC23, CDC34, PRPF19, AIRE
